2'-Hydroxybiphenyl-2-sulfinate (cpd04126) in ModelSEED biochemistry

formula C12H9O3S, charge -1, mass 233.0; SMILES O=S([O-])c1ccccc1-c1ccccc1O; InChIKey HPKSNFTYZHYEKV-UHFFFAOYSA-M

Synonyms: 2'-hydroxy-[1,1'-biphenyl]-2-sulfinate; 2-(2-Hydroxyphenyl)benzenesulfinate; 2-(2-hydroxyphenyl)benzenesulfinate; HBPSi

KEGG C06742; MetaCyc CPD-945; ChEBI 18218

Formed in:
- 2 NADH + O2 + H+ + DBTO2 => H2O + 2 NAD + 2'-Hydroxybiphenyl-2-sulfinate (rxn24138, EC 1.14.13.-)
- O2 + 2 FMNH2 + DBTO2 => H2O + 2 FMN + H+ + 2'-Hydroxybiphenyl-2-sulfinate (rxn42153, EC 1.14.14.22)
- NADH + O2 + FMNH2 + DBTO2 => H2O + NAD + FMN + 2'-Hydroxybiphenyl-2-sulfinate (rxn48745)
- DBTO2 + FMN-N(5)-peroxide <=> H+ + 2'-Hydroxybiphenyl-2-sulfinate + FMN-N(5)-oxide (rxn49281)
Consumed in:
- H2O + 2'-Hydroxybiphenyl-2-sulfinate => Sulfite + 2-Biphenylol (rxn05060, EC 3.13.1.3)